SynGO synapse annotation of Rps14
GO-CAM causal activity model. Organism: Mus musculus.
Rationale: Suppl. Table S1 row 3497. Experimental description: "In-depth protein profiling of the postsynaptic density from mouse hippocampus using data-independent acquisition proteomics."

Annotated activities:
1. activity of Rps14 [cell fractionation, mass spectrometry: PMID 25211037]
   occurs in: synapse (part of hippocampal formation) [PMID 25211037]

Gene products: Rps14